Mechanism of GL on UVB-induced skin damage repair in mice
From Reshaped Metabolome to Repaired Skin: Fermented Gastrodia elata Alleviates UVB-Induced Damage Through Controlled Immune Activation. Xing Huang, et al. Antioxidants (Basel). 2026 Jan;15(1). PMC12837383, F12

Potential mechanism of GL on UVB-induced skin damage repair in mice. The left side shows the changes in physical and chemical factors and their interrelationships throughout the entire experimental cycle, while the right side shows the interrelationships between signaling pathways activated on the 5th day after administration (during the most severe inflammation period), as well as partial positive and negative feedback regulation

Candidate Homo sapiens genes, from OCR of the figure and alias matching: MPO, NLRP3, TNF, TNFAIP3
